Reaction: S-adenosyl-L-homocysteine + H(+) + questin = emodin + (S)-S-adenosyl-L-methionine
Mass and charge balanced.
Compounds:
- S-adenosyl-L-homocysteine (MNXM1102167; chebi:57856), C14H20N6O5S, charge 0, SMILES NC1=NC=NC2=C1N=CN2[C@@H]1O[C@H](CSCC[C@H]([NH3+])C(=O)[O-])[C@@H](O)[C@H]1O
- H(+) (MNXM1; mnx:PROTON), H, charge 1, SMILES [H+]
- questin (MNXM4094; chebi:57676), C16H11O5, charge -1, SMILES COC1=CC([O-])=CC2=C1C(=O)C1=C(O)C=C(C)C=C1C2=O
- emodin (MNXM11485; chebi:77659), C15H9O5, charge -1, SMILES CC1=CC2=C(C(=O)C3=C(C=C([O-])C=C3O)C2=O)C(O)=C1
- (S)-S-adenosyl-L-methionine (MNXM1363766; chebi:142094), C15H23N6O5S, charge 1, SMILES C[S@@+](CC[C@H]([NH3+])C(=O)[O-])C[C@H]1O[C@@H](N2C=NC3=C2N=CN=C3N)[C@H](O)[C@@H]1O

The same reaction in each source database:
- SABIO-RK: S-Adenosyl-L-methionine + Emodin = S-Adenosyl-L-homocysteine + Questin

Names: emodin O-methyltransferase
EC numbers: 2.1.1.283 (emodin O-methyltransferase)
Source identifiers: SABIO-RK 14514
MetaNetX MNXR196373
